tob1a (ZFIN:ZDB-GENE-031030-4)
GO-CAM causal activity model. Organism: Danio rerio.

Annotated activities:
- tob1a acts causally upstream of or within BMP signaling pathway [direct assay: PMID 16890162]
- tob1a acts causally upstream of or within dorsal/ventral pattern formation [mutant phenotype: PMID 16890162]
- tob1a has protein binding [physical interaction: PMID 16890162]
- tob1a has protein binding; input smad3b [physical interaction: PMID 16890162]
- tob1a has protein binding; input smad3a [physical interaction: PMID 16890162]
- tob1a has protein binding; input ctnnb2 [physical interaction: PMID 16890162]
Other statements:
- tob1a (located in cytoplasm) [direct assay: PMID 16890162]
- tob1a (located in nucleus) [direct assay: PMID 16890162]